Reaction: Phosphatidylcholine (homo sapiens, C18:1, C18:1) (MNXM147268) + L-serine (MNXM737787) = Ps hs 18 1 18 1 (MNXM148486) + choline (MNXM90)
Not balanced or not checked.
Compounds:
- Phosphatidylcholine (homo sapiens, C18:1, C18:1) (MNXM147268; biggM:pchol_hs_18_1_18_1)
- L-serine (MNXM737787; chebi:33384), C3H7NO3, charge 0, SMILES [NH3+][C@@H](CO)C(=O)[O-]
- Ps hs 18 1 18 1 (MNXM148486; biggM:ps_hs_18_1_18_1)
- choline (MNXM90; chebi:15354), C5H14NO, charge 1, SMILES C[N+](C)(C)CCO

The same reaction in each source database:
- BiGG: L-Serine + Phosphatidylcholine (homo sapiens, C18:1, C18:1) = Choline C5H14NO + Ps hs 18 1 18 1[c]

Names: PSSA1 hs 18 1 18 1

Source identifiers: BiGG PSSA1_hs_18_1_18_1
MetaNetX MNXR103284
